JBP 485
Rattus norvegicus, Comparative Toxicogenomics Database, MeSH C412308

JBP 485 results in increased expression of mRNA:
- Slc22a6, Slc22a8 (PMID 22992436)
- Abcb1a (PMID 29964132)

JBP 485 results in increased expression of protein:
- Slc22a6, Slc22a8 (PMID 23707770)
- Abcb1a (PMID 29964132)

Interactions in context:
- JBP 485 inhibits the reaction [Vancomycin results in decreased expression of ABCB1A mRNA] (PMID 29964132)
- JBP 485 inhibits the reaction [Vancomycin results in decreased expression of ABCB1A protein] (PMID 29964132)
- JBP 485 inhibits the reaction [Vancomycin results in decreased expression of ABCC2 mRNA] (PMID 29964132)
- JBP 485 inhibits the reaction [Vancomycin results in decreased expression of ABCC2 protein] (PMID 29964132)
- JBP 485 promotes the reaction [Cisplatin results in increased expression of ABCC2 mRNA] (PMID 22992436)
- JBP 485 promotes the reaction [Cisplatin results in increased expression of ABCC2 protein] (PMID 22992436)
- JBP 485 inhibits the reaction [Vancomycin results in increased expression of BAX protein] (PMID 29964132)
- JBP 485 inhibits the reaction [Vancomycin results in decreased expression of BCL2 protein] (PMID 29964132)
- JBP 485 inhibits the reaction [Vancomycin results in increased cleavage of CASP3 protein] (PMID 29964132)
- JBP 485 inhibits the reaction [Vancomycin results in increased expression of HAVCR1 mRNA] (PMID 29964132)
- JBP 485 inhibits the reaction [Vancomycin results in decreased expression of SLC22A2 mRNA] (PMID 29964132)
- JBP 485 inhibits the reaction [Vancomycin results in decreased expression of SLC22A2 protein] (PMID 29964132)
- JBP 485 inhibits the reaction [Cisplatin results in decreased expression of SLC22A6 mRNA] (PMID 22992436)
- JBP 485 inhibits the reaction [Gentamicins results in decreased expression of SLC22A6 mRNA] (PMID 23707770)
- JBP 485 inhibits the reaction [Gentamicins results in decreased expression of SLC22A6 protein] (PMID 23707770)
- JBP 485 inhibits the reaction [Vancomycin results in decreased expression of SLC22A6 mRNA] (PMID 29964132)
- JBP 485 inhibits the reaction [Vancomycin results in decreased expression of SLC22A6 protein] (PMID 29964132)
- JBP 485 inhibits the reaction [Cisplatin results in decreased expression of SLC22A8 mRNA] (PMID 22992436)
- JBP 485 inhibits the reaction [Gentamicins results in decreased expression of SLC22A8 mRNA] (PMID 23707770)
- JBP 485 inhibits the reaction [Gentamicins results in decreased expression of SLC22A8 protein] (PMID 23707770)
- JBP 485 inhibits the reaction [Vancomycin results in decreased expression of SLC22A8 mRNA] (PMID 29964132)
- JBP 485 inhibits the reaction [Vancomycin results in decreased expression of SLC22A8 protein] (PMID 29964132)

Effects on cell and tissue processes:
- JBP 485 inhibits the reaction [Vancomycin results in increased apoptotic process], in Kidney (PMID 29964132)
- JBP 485 inhibits the reaction [Vancomycin affects creatinine metabolic process], in Plasma (PMID 29964132)
- JBP 485 inhibits the reaction [[Vancomycin results in decreased excretion] which results in increased abundance of Indican], in Kidney (PMID 29964132)
- JBP 485 inhibits the reaction [Vancomycin results in increased leukocyte migration involved in inflammatory response], in Kidney Tubules, Proximal (PMID 29964132)
- JBP 485 inhibits the reaction [Vancomycin results in increased lipid catabolic process], in Kidney Cortex (PMID 29964132)
